CCP110 (Homo sapiens): relations recorded in Comparative Toxicogenomics Database
Pathway Commons computed the links between genes from records about chemicals. Many just mean that two genes share a chemical or a treatment in the cited papers.

CCP110 has its state changed by AQP7 [PMID 11972053, 32406909]; AQP9 [PMID 11972053, 19341753, 32406909]; AS3MT [PMID 28537708, 32406909]; CTSL [PMID 23968587, 32406909]; GSTO1 [PMID 16930657, 32406909]; PNP [PMID 12928150, 19248796, 32406909]; SLCO1B1 [PMID 16479312, 32406909].
CCP110 is affected by 17beta-estradiol [PMID 22574217]; 2-methylcholine [PMID 21179406]; Copper [PMID 20971185]; FR900359 [PMID 37730182]; Resveratrol [PMID 19167446]; aflatoxin B1 [PMID 20106945, 22100608, 27153756, 30157460]; all-trans-retinoic acid [PMID 33167477]; arsenite(3-) [PMID 32406909]; benzo[a]pyrene [PMID 30157460, 32234424]; benzo[e]pyrene [PMID 30157460]; cadmium atom [PMID 35301059]; calcitriol [PMID 21592394]; cisplatin [PMID 27594783]; copper(II) sulfate [PMID 19549813]; coumestrol [PMID 19167446]; cyclosporin A [PMID 20106945]; ethyl methanesulfonate [PMID 23649840]; folic acid [PMID 21867686]; formaldehyde [PMID 23649840]; methapyrilene [PMID 30157460]; methyl methanesulfonate [PMID 23649840]; paracetamol [PMID 22230336]; perfluorooctane-1-sulfonic acid [PMID 27153767]; picoxystrobin [PMID 33512557]; sunitinib [PMID 31533062].
CCP110 is affected by testosterone [PMID 21592394]; valproic acid [PMID 29154799].
CCP110 is in a complex with G3BP1.